Reaction: NADH (MNXM10) + 3,4-dichlorotoluene (MNXM14473) + H(+) (MNXM1) + O2 (MNXM735438) = NAD(+) (MNXM8) + (1R,2S)-3,4-dichloro-6-methylcyclohexa-3,5-diene-1,2-diol (MNXM9950)
Mass and charge balanced.
Compounds:
- NADH (MNXM10; chebi:57945), C21H27N7O14P2, charge -2, SMILES NC(=O)C1=CN([C@@H]2O[C@H](COP(=O)([O-])OP(=O)([O-])OC[C@H]3O[C@@H](N4C=NC5=C4N=CN=C5N)[C@H](O)[C@@H]3O)[C@@H](O)[C@H]2O)C=CC1
- 3,4-dichlorotoluene (MNXM14473; metacycM:CPD-10838), C7H6Cl2, charge 0, SMILES CC1=CC(Cl)=C(Cl)C=C1
- H(+) (MNXM1; mnx:PROTON), H, charge 1, SMILES [H+]
- O2 (MNXM735438; chebi:15379), O2, charge 0, SMILES O=O
- NAD(+) (MNXM8; chebi:57540), C21H26N7O14P2, charge -1, SMILES NC(=O)C1=CC=C[N+]([C@@H]2O[C@H](COP(=O)([O-])OP(=O)([O-])OC[C@H]3O[C@@H](N4C=NC5=C4N=CN=C5N)[C@H](O)[C@@H]3O)[C@@H](O)[C@H]2O)=C1
- (1R,2S)-3,4-dichloro-6-methylcyclohexa-3,5-diene-1,2-diol (MNXM9950; metacycM:CPD-10839), C7H8Cl2O2, charge 0, SMILES CC1=CC(Cl)=C(Cl)[C@H](O)[C@@H]1O

The same reaction in each source database:
- MetaCyc: 3,4-dichlorotoluene + dioxygen + NADH + H+ => (1R,2S)-3,4-dichloro-6-methylcyclohexa-3,5-diene-1,2-diol + NAD+
- ModelSEED: NADH + O2 + H+ + 3,4-dichlorotoluene = NAD + 3,4-dichloro-6-methyl-cis-1,2-dihydro-1,2-dihydroxycyclohexa-3,5-diene

Names: RXN-10092.c; chlorobenzene dioxygenase
EC numbers: 1.14.12.26 (chlorobenzene dioxygenase)
Source identifiers: MetaCyc RXN-10092, ModelSEED rxn20850
MetaNetX MNXR116315
